# Azaserine
KEGG compound C19194

Properties:
Formula: C5H7N3O4
Exact mass: 173.0437
Mol weight: 173.1268

Comment:
Same as: D03032

Cross-references:
CAS: 115-02-6
PubChem: 124489866
ChEBI: 74846
PDB-CCD: AZS[PDBj]
